varespladib
Homo sapiens, Comparative Toxicogenomics Database, MeSH C117948

Varespladib results in decreased activity of protein:
- PLA2G2A (PMID 10027849)

Interactions in context:
- varespladib inhibits the reaction [micrurus venom results in decreased activity of F10 protein] (PMID 33197555)
- varespladib inhibits the reaction [PLA2G2A protein results in increased abundance of Thromboxane A2 metabolite] (PMID 10027849)
- varespladib inhibits the reaction [PLA2G2A protein results in increased abundance of Thromboxane B2] (PMID 10027849)

Effects on cell and tissue processes:
- [varespladib co-treated with marimastat] inhibits the reaction [Viper Venoms results in increased blood coagulation], in Plasma (PMID 33412251)
- varespladib inhibits the reaction [Pseudechis venom inhibits the reaction [[F10 protein co-treated with F5 protein] results in increased blood coagulation]], in Plasma (PMID 32442717)
